(E)-2-methylpropanal oxime,[reduced NADPH---hemoprotein reductase]:oxygen oxidoreductase
KEGG reaction R11598

Equation
(E)-2-Methylpropanal oxime + [Reduced NADPH---hemoprotein reductase] + Oxygen <=> Acetone cyanohydrin + [Oxidized NADPH---hemoprotein reductase] + 2 H2O

Compounds
  H2O (C00001, H2O)
  Oxygen (C00007, O2)
  Acetone cyanohydrin (C02659, C4H7NO)
  [Reduced NADPH---hemoprotein reductase] (C03024)
  [Oxidized NADPH---hemoprotein reductase] (C03161)
  (E)-2-Methylpropanal oxime (C03219, C4H9NO)

Substrate-product pairs
  Acetone cyanohydrin / (E)-2-Methylpropanal oxime (RC03032)

Enzymes
  (E)-2-methylbutanal oxime monooxygenase (EC 1.14.14.41)

Comment
  three-step reaction (see R10034+R11641+R11642)

Cross-references
  RHEA: 51955
